onecut1 (ZFIN:ZDB-GENE-040426-1469)
GO-CAM causal activity model. Organism: Danio rerio.

Annotated activities:
- onecut1 acts causally upstream of or within intrahepatic bile duct development [PMID 21215262]
- onecut1 acts causally upstream of or within liver development [PMID 15385156]